Enzyme: TNIK
Organism: Homo sapiens
Modification: phosphorylation
Protein name: TRAF2 and NCK-interacting protein kinase

Substrates and sites (the sources may list a subunit or partner of the modifying enzyme):
- HTT: Thr3 [PhosphoSite]; Ser13 [PhosphoSite]
- NF2: Ser13 [REACH, SIGNOR; PMID 33495197]; Thr272 [REACH, SIGNOR; PMID 33495197]; Ser315 [REACH, SIGNOR; PMID 33495197]; Thr576 [REACH, SIGNOR; PMID 33495197]
- SMAD1: Thr322 [PhosphoSite, SIGNOR; PMID 21690388]
- TCF7L2: Ser177 [PhosphoSite, REACH, SIGNOR; PMID 20530691, 33291655]
- TNIK: Thr181 [HPRD, KEA, PhosphoSite, REACH; PMID 17192257, 26645429]; Ser640 [HPRD, KEA, PhosphoSite, phosphoELM; PMID 17192257, 18088087, 18691976, 19651622, 19664995]; Ser680 [HPRD, KEA, PhosphoSite, phosphoELM; PMID 17192257, 18088087, 18669648, 18691976, 19413330, 19651622, 19664994, 19664995]